Target: SPEF1
Organism: Homo sapiens
Identifier: Q9Y4P9
Protein name: Sperm flagella and cilia-associated protein 1

Regulation collected from pathway and interaction resources:
Binding partners, no direction known: PLEKHF2 [HPRD, HuRI, SPIKE; PMID 16189514]; ZBED1 [HINT, HPRD, SPIKE; PMID 33961781, 16189514, 16713569]

Intercellular roles and location: intracellular, plasma membrane